Asymmetric Synthesis of a 5,6,7,8-Tetrahydro-1,6-naphthyridine Scaffold Leading to Potent Retinoid-Related Orphan Receptor Gt Inverse Agonist TAK-828F
PMC7445745
